Protein complexes predicted from mass spectrometry experiments, hu.MAP 3.0, confidence level 5 of 6 (1 is the highest)
Organism: Homo sapiens

Complex 10072.1: HCN1, HCN2, HCN4
Complex 10073.1: RDH10, UST, SLC27A6
Complex 10074.1: CPSF4, MAPKAPK2, SFSWAP, JMJD6, RSRC2, PRPF38A, SCAF11, USP42
Complex 10075.1: E9PL57, MDP1, BTBD9
Complex 10076.1: TGDS, GPD1, DND1, LCMT1
Complex 10077.1: HSPB6, NDUFB4, HSPB1, LIFR
Complex 10078.1: L1CAM, NDUFAF2, TOPBP1, CBLN4, IGSF9, MGAT4B, NRXN3
Complex 10079.1: RNASEH2A, CCSER2, ANKRD26, CEP164
Complex 10080.1: PPAT, AGBL2, SKA3, RFLNB, SKA2, SKA1, NUDT5
Complex 10081.1: TAFA5, LRRC4, LRRC4C, LRRC4B
Complex 10082.1: HNRNPM, TARDBP, MYEF2
Complex 10083.1: BCLAF3, ERH, ZNF200, ANKDD1A, TASOR2, ZNF597, MPHOSPH8, TASOR
Complex 10084.1: OPRM1, ZWILCH, FIRRM
Complex 10085.1: SNRPC, POSTN, PPRC1, PREX2
Complex 10086.1: ZNF320, ZNF724, ZNF267, ZNF460, ZNF787, ZNF480, ZNF714
Complex 10087.1: NR2F6, LACTB, DHRS4L2, D2HGDH, NIPSNAP3B, NIPSNAP3A
Complex 10088.1: NARS1, LETM1, CYB5R3, TCEA1, TSFM, RECQL, PIN1, CTNNBL1, VRK1, RBM12
Complex 10089.1: CEP290, CCP110, IQCB1, KIF24, PHLDB3, CEP97, CCDC61
Complex 10090.1: SLC6A6, SLC41A3, NMUR2, TAOK2
Complex 10091.1: CYB5B, CELF3, CELF5, PUM2
Complex 10092.1: HLA-DOA, HTR3A, OCA2, LRRC8D, TMED6, LRP12
Complex 10093.1: HMGB2, MECOM, TWIST2, ZBTB20
Complex 10094.1: ZNF536, ZEB2, ZNF217, CTBP1, UBALD2, LCORL, ZNF516, RREB1
Complex 10095.1: PRSS23, COL5A2, COL6A3, COL5A1, COL4A4, LAIR2, CCBE1, COL26A1, COL17A1
Complex 10096.1: EFCAB14, GRAMD1B, GRAMD2A, GRAMD1C, GRAMD1A, GRAMD2B, EXD2
Complex 10097.1: SPINK2, GCHFR, NUDT8, MIPEP
Complex 10098.1: YLPM1, HNRNPK, RBM6, RBM3, KHDRBS1, SAFB2, ZNF638, SAFB, CAPN13, CCDC70, RBM12B, PPHLN1, DDX17, RBMXL1, NCOA5, SLTM, KLF13
Complex 10099.1: HOXD3, CTH, ANXA10
Complex 10100.1: PHACTR2, UBC, CAP2, ACTA2, ACTC1, CAP1, ACTBL2, LRRC20
Complex 10101.1: IGLL5, MATN2, P2RX6, CP, F2, HP, HPR, PLG, CFB, SERPINA1, SERPINA3, AGT, A2M, C3, C5, KNG1, APOA1, APOA2, APOC3, FGA, FGB, FGG, APCS, ORM1, AHSG, TTR, ALB, TF, HPX, C4BPA, HRG, A1BG, SERPING1, APOA4, P0C0L4, P0C0L5, SAA2, IGLL1, ORM2, ITIH2, ITIH1, GPX3, SAA4, ITIH4, MAPK6, UBE2U, CIRSR, GDPD1, PHF11
Complex 10102.1: TLCD2, TSPAN1, SLC6A20, ATP8A1
Complex 10103.1: HBQ1, CAD, FASN, PTGR2
Complex 10104.1: CENPF, CCDC68, POLH
Complex 10105.1: BCKDHA, BCKDHB, GPRASP2, TCF25
Complex 10106.1: C9JHY2, OGT, HCFC1, TET2, ASXL1, THAP6, BAP1, THAP11, HCFC1R1, KANSL3, NFE2L3
Complex 10107.1: TPD52L2, GRIN3B, TPD52, GABPA, GABPB1, TPD52L1, GRIN3A, CHD6, TPD52L3
Complex 10108.1: GATA2, ZFPM1, MPND
Complex 10109.1: RAMP2, OR7A5, SLC25A42
Complex 10110.1: BFSP1, CCDC185, BMERB1
Complex 10111.1: ZFP36L2, LPIN1, LPIN2, LPIN3
